rnf111 (ZFIN:ZDB-GENE-070808-2)
GO-CAM causal activity model. Organism: Danio rerio.

Annotated activities:
- rnf111 acts causally upstream of or within epiboly involved in gastrulation with mouth forming second [mutant phenotype: PMID 25619648]
- rnf111 acts causally upstream of or within prechordal plate formation [mutant phenotype: PMID 25619648]